EC 2.6.1.38: histidine transaminase (BRENDA)
Reaction: L-histidine + 2-oxoglutarate = (imidazol-5-yl)pyruvate + L-glutamate
Class: Transferases > Transferring nitrogenous groups > Transaminases
Synonyms: Hat-1, HISAT, histidine aminotransferase, histidine-2-oxoglutarate aminotransferase
BRENDA pathways: histidine metabolism
KEGG pathways: Histidine metabolism
MetaCyc pathways: 3-(imidazol-5-yl)lactate salvage; L-histidine degradation IV; L-histidine degradation V

Protein:
- Delftia acidovorans [Coote 1969]
- N.C.I.B. 10808; Comamonas testosteroni, Comamonas testosteroni N.C.I.B. 10808 [Hacking 1975]
- Tue901/AEC6, mutant hut-11; Streptomyces tendae [Roos 1992, Roos 1993]
- mouse, inbred strains C57BL, DBA, Peru, SM and SWR; Mus musculus [Bulfield 1978]
- hisC (Q8R5Q4) (i.e. Thermoanaerobacter tengcongensis); Caldanaerobacter subterraneus subsp. tengcongensis, Caldanaerobacter subterraneus subsp. tengcongensis DSM 15242, Caldanaerobacter subterraneus subsp. tengcongensis JCM 11007, Caldanaerobacter subterraneus subsp. tengcongensis NBRC 100824 [Moriya 2016]

Natural substrates and products:
- imidazol-5-yl-pyruvate + L-glutamate <=> histidine + 2-oxoglutarate; Delftia acidovorans [Coote 1969]
- imidazol-5-yl-pyruvate + L-glutamate <=> histidine + 2-oxoglutarate (essential for utilization of imidazolyl-L-lactate as sole carbon source); Comamonas testosteroni, Comamonas testosteroni N.C.I.B. 10808 [Hacking 1975]
- imidazol-5-yl-pyruvate + L-glutamate <=> histidine + 2-oxoglutarate (involved in nikkomycin biosynthesis, essential in the utilization of imidazol-L-lactate and imidazole pyruvate as carbon sources); Streptomyces tendae [Roos 1992, Roos 1993]

Substrates and products:
- L-histidinol phosphate, D-histidine, 5'-N-methyl-L-histidine and pyruvate are no substrates; Comamonas testosteroni, Comamonas testosteroni N.C.I.B. 10808 [Hacking 1975]
- does not use aromatic amino acids as amino substrates, L-phenylalanine, L-tyrosine, L-tryptophan and D-histidine are no substrates, does not react with L-histidinol phosphate, no activity on gels towards L-alanine, L-leucine, L-lysine, L-glutamate and L-aspartate with pyruvate as amino acceptor, no activity towards L-aspartate with 2-oxoglutarate; Streptomyces tendae [Roos 1993]
- no activity observed if L-alanine or L-aspartate replaces glutamate, no activity observed if 2-oxoglutarate is replaced by glyoxylate, pyruvate, 2-oxobutyrate or 2-oxoisocaproate; Delftia acidovorans [Coote 1969]
- (imidazol-5-yl)pyruvate + L-glutamate <=> L-histidine + 2-oxoglutarate; Comamonas testosteroni, Comamonas testosteroni N.C.I.B. 10808 [Hacking 1975]
- histidine + 2-oxocaproate <=> imidazol-5-yl-pyruvate + L-norleucine; Streptomyces tendae [Roos 1993]
- histidine + 2-oxoglutarate <=> imidazol-5-yl-pyruvate + L-glutamate; Streptomyces tendae [Roos 1993]
- histidine + 2-oxoisovalerate <=> imidazol-5-yl-pyruvate + L-valine; Streptomyces tendae [Roos 1993]
- histidine + 2-oxovalerate <=> imidazol-5-yl-pyruvate + L-norvaline; Streptomyces tendae [Roos 1993]
- imidazol-5-yl-pyruvate + L-glutamate <=> L-histidine + 2-oxoglutarate; Delftia acidovorans, Streptomyces tendae [Coote 1969, Roos 1992]
- imidazol-5-yl-pyruvate + L-glutamate <=> L-histidine + 2-oxoglutarate (reaction mechanism ping pong, great specificity for histidine as amino donor, highly specific for 2-oxoglutarate in the reverse reaction, very slight activity with 2-oxomalonate or 4-methyl-2-oxopentanoate, L-tyrosine, phenylalanine or L-tryptophan); Comamonas testosteroni, Comamonas testosteroni N.C.I.B. 10808 [Hacking 1975]
- L-histidine + 2-oxobutyrate <=> imidazol-5-yl-pyruvate + 2-aminobutanoate; Streptomyces tendae [Roos 1993]
- L-histidine + glyoxylate <=> imidazol-5-yl-pyruvate + glycine; Streptomyces tendae [Roos 1993]
- L-histidine + pyruvate <=> imidazol-5-yl-pyruvate + L-alanine (ping pong reaction mechanism); Streptomyces tendae [Roos 1993]

Cofactors:
- pyridoxal 5'-phosphate (activity is dependent on the coenzyme and a keto acceptor such as pyruvate or 2-oxoglutarate); Streptomyces tendae [Roos 1992]
- pyridoxal 5'-phosphate (inactive in absence, Km 0.000059 mM); Comamonas testosteroni [Hacking 1975]

Inhibitors (-):
- Bromopyruvate; Streptomyces tendae [Roos 1992]
- p-chloromercuribenzoate; Comamonas testosteroni [Hacking 1975]

KM:
- 10 mM for pyruvate (pH 8.0, 37°C); Streptomyces tendae [Roos 1993]
- 2.5 mM for (imidazol-5-yl)pyruvate (pH 8.0, 30°C); Comamonas testosteroni [Hacking 1975]
- 25 mM for L-histidine (pH 8.0, 37°C); Streptomyces tendae [Roos 1993]
- 4 mM for L-histidine (pH 8.0, 30°C); Comamonas testosteroni [Hacking 1975]
- 5 mM for L-glutamate (pH 8.0, 30°C); Comamonas testosteroni [Hacking 1975]

Specific activity:
- 0.0015 µmol/min/mg (substrate L-tryptophan); Streptomyces tendae [Roos 1992]
- 0.0019 µmol/min/mg (substrate L-histidine); Streptomyces tendae [Roos 1992]
- 0.002 µmol/min/mg (substrate L-tyrosine); Streptomyces tendae [Roos 1992]
- 0.0021 µmol/min/mg (substrate L-phenylalanine); Streptomyces tendae [Roos 1992]
- 0.866 µmol/min/mg; Streptomyces tendae [Roos 1993]
- 17.8 µmol/min/mg; Comamonas testosteroni [Hacking 1975]

Function:
- development and evaluation of a method for the prediction of possible genes of orphan enzyme reactions where any associated gene sequences are not determined to date. The candidate enzyme gene of a reaction is detected using the chemical structures of the substrate-product pair (reactant pair). The proposed method is based on a search for similar reactant pairs in a reference database (KEGG database) and offers orthologeous groups that possibly mediate the given reaction. One example is the histidine transaminase (R01161, EC 2.6.1.38), which transfers an amino group from histidine to glutamate. For the query consisting of histidine and imidazol-5-pyruvate (RP01339 in the RPAIR database), K00817 is predicted by the method with the highest score (0.971). The function of this KO entry is the transfer of an amino group from phenylalanine, tyrosine, and histidinol phosphate (histidinol-phosphate transaminase, EC 2.6.1.9), which are structurally similar to histidine, to glutamate. In addition, this KO entry contains the enzyme gene sequence tte:TTE2137 of Thermoanaerobacter tengcongensis, for which a histidine transaminase activity has been detected in the heterologous expression study; Caldanaerobacter subterraneus subsp. tengcongensis [Moriya 2016]

Localisation:
- cytosol; Mus musculus [Bulfield 1978]

Source tissue:
- liver; Mus musculus [Bulfield 1978]

Subunits:
- homodimer (2 * 45000, SDS-PAGE); Streptomyces tendae [Roos 1993]

Molecular weight:
- 110000 Da (gel filtration); Streptomyces tendae [Roos 1992]
- 45000 Da (2 * 45000, SDS-PAGE); Streptomyces tendae [Roos 1993]
- 70000 Da (gel filtration); Comamonas testosteroni [Hacking 1975]
- 85000 Da (gel filtration); Streptomyces tendae [Roos 1993]

pH optimum:
- 7.2; Streptomyces tendae [Roos 1993]
- 8; Comamonas testosteroni [Hacking 1975]

pH range:
- 7.5-8.5 (optimal activity in this pH range, outside this range activity decreases sharply); Comamonas testosteroni [Hacking 1975]

Temperature optimum:
- 37 °C; Streptomyces tendae [Roos 1993]

Thermal stability:
- 50-70 °C (preincubation of the reaction mixture at 50, 60 and 70°C results in a increase of the reaction rate); Streptomyces tendae [Roos 1992]

Stability:
- purified preparations are unstable, activity is lost during purification, EDTA, DTT or 2-mercaptoethanol stabilizes during purification, pyridoxal 5'-phosphate restores activity; Comamonas testosteroni [Hacking 1975]

Names used:
- cf. EC 2.6.1.9; Caldanaerobacter subterraneus subsp. tengcongensis [Moriya 2016]
- Hat-1; Mus musculus [Bulfield 1978]
- HISAT; Streptomyces tendae [Roos 1993]
- HisC; Caldanaerobacter subterraneus subsp. tengcongensis [Moriya 2016]
- histidine transaminase; Caldanaerobacter subterraneus subsp. tengcongensis [Moriya 2016]
- TTE2137; Caldanaerobacter subterraneus subsp. tengcongensis [Moriya 2016]

References:
[Coote 1969] Coote, J.G.; Hassall, H. The role of imidazol-5-yl-lactate-nicotinamide-adenine dinucleotide phosphate oxidoreductase and histidine-2-oxoglutarate aminotransferase in the degradation of imidazol-5-yl-lactate by Pseudomonas acidovorans (1969), Biochem. J., 111, 237-239.
[Hacking 1975] Hacking, A.J.; Hassall, H. The purification and properties of L-histidine--2-oxoglutarate aminotransferase from Pseudomonas testosteroni (1975), Biochem. J., 147, 327-334.
[Bulfield 1978] Bulfield, G. Genetic variation in the activity of the histidine catabolic enzymes between inbred strains of mice: a structural locus for a cytosol histidine aminotransferase isozyme (Hat-1) (1978), Biochem. Genet., 16, 1233-1241.
[Roos 1992] Roos, U.; Mattern, S.; Schrempf, H.; Bormann, C. Histidine aminotransferase activity in Streptomyces tendae and its correlation with nikkomycin production (1992), FEMS Microbiol. Lett., 97, 185-190.
[Roos 1993] Roos, U.; Bormann, C. Purification and characterization of L-histidine aminotransferase from nikkomycin-producing Streptomyces tendae Tu901 (1993), J. Gen. Microbiol., 139, 2773-2778.
[Moriya 2016] Moriya, Y.; Yamada, T.; Okuda, S.; Nakagawa, Z.; Kotera, M.; Tokimatsu, T.; Kanehisa, M.; Goto, S. Identification of enzyme genes using chemical structure alignments of substrate-product pairs (2016), J. Chem. Inf. Model., 56, 510-516 .